Pathway figure: PglC and PglA coupled reaction for the synthesis of polyisoprenyl-PP-Bac2,4diNAc-GalNAc, followed by PglB transfer of the glycan to the peptide acceptor
Paper: Polyisoprenol Specificity in the Campylobacter jejuni N-linked Glycosylation Pathway. Mark M. Chen, et al. Biochemistry. ;46(50):14342-14348. PMC2585822, F2

Caption: PglC and PglA coupled reaction for the synthesis of polyisoprenyl-PP-Bac2,4diNAc-GalNAc, followed by PglB transfer of the glycan to the peptide acceptor. At position-6 of bacillosamine: H = Bac2,4diNAc, OH = 6-hydroxylBac2,4diNAc.
